A human disease entry

Genes:
(ILLD) MARS (methionyl-tRNA synthetase 1)

The disease described above: Interstitial lung and liver disease
KEGG disease H02124
Also called: Hereditary pulmonary alveolar proteinosis with hepatic involvement
Category: Respiratory system disease

Interstitial lung and liver disease (ILLD) is an autosomal recessive severe childhood form of pulmonary alveolar proteinosis. The main symptom is respiratory insufficiency, often leading to death in childhood or adolescence as a result of lung fibrosis. In addition to lung fibrosis, non-life-threatening liver involvement might be present, as indicated by elevated enzymes, steatosis, fibrosis, or cirrhosis. The mutations in MARS associated with ILLD have been reported.

Classification:
Human diseases in ICD-11 classification > 12 Diseases of the respiratory system > Respiratory diseases principally affecting the lung interstitium > CB04  Primary interstitial lung diseases specific to infancy or childhood

Cross-references:
ICD-11: CB04.3Y
OMIM: 615486

References:
Rips J et al. MARS variant associated with both recessive interstitial lung and liver disease and dominant Charcot-Marie-Tooth disease. Eur J Med Genet S1769-7212(17)30477-9 (2018) doi:10.1016/j.ejmg.2018.04.005
Hadchouel A et al. Biallelic Mutations of Methionyl-tRNA Synthetase Cause a Specific Type of Pulmonary Alveolar Proteinosis Prevalent on Reunion Island. Am J Hum Genet 96:826-31 (2015) doi:10.1016/j.ajhg.2015.03.010
van Meel E et al. Rare recessive loss-of-function methionyl-tRNA synthetase mutations presenting as a multi-organ phenotype. BMC Med Genet 14:106 (2013) doi:10.1186/1471-2350-14-106
